The proposed model for the FBXL8-mediated proteasome degradation of Snail1 in cardiac fibrosis
FBXL8 inhibits post-myocardial infarction cardiac fibrosis by targeting Snail1 for ubiquitin-proteasome degradation. Ya Li, et al. Cell Death Dis. 2024 Apr;15(4):263. PMC11016067, F8

FBXL8 interacts with Snail1 and targets Snail1 for ubiquitin-proteasome degradation response to MI. In response to TGFβ stimulation and MI, downregulation of FBXL8 expression in CFs leads to stabilization of Snail1, thereby activating the RhoA/α-SMA pathway, inducing myofibroblast differentiation and the progress of cardiac fibrosis following MI.
